Reaction: a [histone H3]-L-lysine-9 + 3 S-adenosyl-L-methionine = a [histone H3] N6,N6,N6-trimethyl-L-lysine-9 + 3 S-adenosyl-L-homocysteine + 3 H(+)
Mass and charge balanced.
Compounds:
- a [histone H3]-L-lysine-9 (MNXM1089754; metacycM:Histone-H3-K9), C6H13N2O*2, charge 1, SMILES [*]N[C@@H](CCCC[NH3+])C([*])=O
- S-adenosyl-L-methionine (MNXM1363767; chebi:59789), C15H23N6O5S, charge 1, SMILES C[S+](CC[C@H]([NH3+])C(=O)[O-])C[C@H]1O[C@@H](N2C=NC3=C2N=CN=C3N)[C@H](O)[C@@H]1O
- a [histone H3] N6,N6,N6-trimethyl-L-lysine-9 (MNXM1089757; metacycM:Histone-H3-K9m3), C9H19N2O*2, charge 1, SMILES [*]N[C@@H](CCCC[N+](C)(C)C)C([*])=O
- S-adenosyl-L-homocysteine (MNXM1102167; chebi:57856), C14H20N6O5S, charge 0, SMILES NC1=NC=NC2=C1N=CN2[C@@H]1O[C@H](CSCC[C@H]([NH3+])C(=O)[O-])[C@@H](O)[C@H]1O
- H(+) (MNXM1; mnx:PROTON), H, charge 1, SMILES [H+]

The same reaction in each source database:
- MetaCyc: 3 S-adenosyl-L-methionine + a [histone H3]-L-lysine-9 => 3 S-adenosyl-L-homocysteine + a [histone H3] N6,N6,N6-trimethyl-L-lysine-9 + 3 H+

Names: [histone H3]-lysine(9) N-trimethyltransferase
EC numbers: 2.1.1.355 ([histone H3]-lysine(9) N-trimethyltransferase)
Source identifiers: MetaCyc RXN-20617
MetaNetX MNXR164962
